ZNF414 (zinc finger protein 414)
Signalling relations curated in SPIKE. Organism: Homo sapiens.

- Interacts with: TEX11 (IP) [PMID 16189514, 16713569]